Caption: Simplified tryptophan metabolism by the kynurenine pathway. Tryptophan is most commonly metabolized into kynurenine via one of two enzymes: indoleamine 2,3 dioxygenase (IDO) or tryptophan 2,3, dioxygenase. Kynurenine can be further broken down into a variety of metabolites that are neuroactive, including 3-hydroxykynurenine (3HK), quinolinic acid, and kynurenic acid. The conversion from 3-hydroxyanthranillic acid to quinolinic acid, represented by a dashed line, requires 2 reactions. The first is an enzymatic and the other is nonenzymatic. Alternatively, tryptophan can also produce serotonin.
Paper: Inflammation Models of Depression in Rodents: Relevance to Psychotropic Drug Discovery. Jennifer L. Remus, et al. Int J Neuropsychopharmacol. 2016 Sep;19(9):pyw028. PMC5043641, F2
Pathway figure: Simplified tryptophan metabolism by the kynurenine pathway
